EC 1.1.1.1: alcohol dehydrogenase (BRENDA) (part 16 of 39)

Cofactors (continued):
- NADP+ (14% of the activity with NAD+); Pyrococcus furiosus [Machielsen 2006]
- NADP+ (H255R single mutant exhibits an increased binding affinity toward NADP+ and a concomitant reduction in affinity for NAD+); Pyrococcus furiosus [Campbell 2010]
- NADP+ (NAD+ is 57fold preferred over NADP+); Citrobacter sp. [Tsuji 2016a]
- NADP+ (NAD+ is about 2fold preferred over NADP+); Geobacillus thermodenitrificans [Liu 2009]
- NADP+ (also utilized as coenzyme by the SS isoenzyme); Equus caballus [Pietruszko 1982]
- NADP+ (at 1.5% of the activity with NAD+); Megalodesulfovibrio gigas [Hensgens 1993]
- NADP+ (insertion of an RTX domain from the adenylate cyclase of Bordetella pertussis into a loop near the catalytic active site of the thermostable alcohol dehydrogenase D from Pyrococcus furiosus. The resultant chimera, beta-AdhD, gains the calcium-binding ability of the beta-roll, retains the thermostable activity of AdhD, and exhibits reduced overall alcohol dehydrogenase activity. The addition of calcium to beta-AdhD preferentially inhibits NAD+-dependent activity in comparison to NADP+-dependent activity. Calcium is a competitive inhibitor of AdhD, and the addition of the RTX domain introduces calcium-dependent noncompetitive inhibition to beta-AdhD affecting NAD+-dependent activity); Pyrococcus furiosus [Abdallah 2018]
- NADP+ (no activity as coenzyme); Oryctolagus cuniculus, Mesocricetus auratus, Chlamydomonas moewusii, Aspergillus nidulans [Hoshino 1985, Keung 1988, Grondal 1983, Creaser 1985]
- NADP+ (specific for, residues Gly223, Thr224, His225, Leu200, and Lys228 are involved in cofactor binding pocket formation); Pelophylax perezi [Rosell 2003]
- NADPH; Acetivibrio thermocellus, Thermoanaerobacterium saccharolyticum, Citrobacter sp. S-77 [Lo 2015, Brown 2011, Tsuji 2016b]
- NADPH (about 20% of the activity with NADH); Cucumis melo [Manriquez 2006]
- NADPH (also utilized as coenzyme by the SS isoenzyme); Equus caballus [Pietruszko 1982]
- NADPH (at 1.6% of the activity with NADH); Megalodesulfovibrio gigas [Hensgens 1993]
- NADPH (enzyme strictly requires NADP(H) as a coenzyme); Yokenella sp. [Ying 2014]
- NADPH (experiments with the highly active double mutant K249G/H255R using NADPH as a cofactor demonstrate an unprecedented transient behavior where the binding mechanism appears to be dependent on cofactor concentration); Pyrococcus furiosus [Campbell 2010]
- NADPH (low activity with, cf. Ec 1.1.1.2); Saccharomyces cerevisiae [Ouyang 2021]
- NADPH (no activity as coenzyme); Aspergillus nidulans [Creaser 1985]
- NADPH (specific for, residues Gly223, Thr224, His225, Leu200, and Lys228 are involved in cofactor binding pocket formation); Pelophylax perezi [Rosell 2003]
- NADPH (weak activity); Leifsonia sp. [Inoue 2005]

Metals and ions:
- Adh3 exhibits tolerance to several metal ions; Oenococcus oeni [Elleuche 2013]
- Mg2+ does not have any effect on activity; Thermoplasma acidophilum [Marino-Marmolejo 2009]
- alcohol dehydrogenase activity is stimulated by a range of divalent metal ions, while aldehyde dehydrogenase activity is not; Parageobacillus thermoglucosidasius [Extance 2013]
- not stimulated by 10 mM Li+, Mg2+, Co2+, and Ca2+; Thermus sp. [Hoellrigl 2008]
- purified enzyme does not contain a significant amount of Fe, Ca, Co, Cu, Mg, Mn or Zn; Geobacillus thermodenitrificans [Liu 2009]
- the presence or absence of metal ions (0.1 mM) in the reaction mixture does not affect the enzyme activity; Bacillus subtilis [Ashraf 2017b]
- Ba2+ (1 mM, 113% of initial activity); Yokenella sp. [Ying 2014]
- Ca2+ (0.5 mM, substrate glycolaldehyde, 86.2% residual activity); Saccharomyces cerevisiae [Wang 2017]
- Ca2+ (CaCl2 and MgCl2 are able to stabilize the enzyme at millimolar concentrations. Ca2+ stabilizes yeast ADH I by preventing the dissociation of the reduced form of the enzyme and by preventing the unfolding of the oxidized form of the enzyme. Ca2+ is fixed by the Asp236 and Glu101 side chains in yeast ADH I); Saccharomyces cerevisiae [De Bolle 1997]
- Ca2+ (insertion of an RTX domain from the adenylate cyclase of Bordetella pertussis into a loop near the catalytic active site of the thermostable alcohol dehydrogenase D from Pyrococcus furiosus. The resultant chimera, beta-AdhD, gains the calcium-binding ability of the beta-roll, retains the thermostable activity of AdhD, and exhibits reduced overall alcohol dehydrogenase activity. The addition of calcium to beta-AdhD preferentially inhibits NAD+-dependent activity in comparison to NADP+-dependent activity. Calcium is a competitive inhibitor of AdhD, and the addition of the RTX domain introduces calcium-dependent noncompetitive inhibition to beta-AdhD affecting NAD+-dependent activity); Pyrococcus furiosus [Abdallah 2018]
- Co2+ (construction of an active metal-substituted mutant by substituting Zn2+ for Cu2+ or Co2+, which maintain the same configuration as the native zinc ion, but possessing a wider pH range and a lower activity and substrate affinity than the wild-type enzyme, overview); Saccharomyces cerevisiae [Vanni 2002]
- Co2+ (stimulation); Parageobacillus thermoglucosidasius [Extance 2013]
- copper (contains 0.5 mol of copper per mol of enzyme); Macaca mulatta [Dafeldecker 1981b]
- Cu2+ (0.25 mM, substrate glycolaldehyde, no residual activity); Saccharomyces cerevisiae [Wang 2017]
- Cu2+ (1 mM CuSO4, 1.7fold activation); Devosia riboflavina [Kizaki 2008]
- Cu2+ (construction of an active metal-substituted mutant by substituting Zn2+ for Cu2+ or Co2+, which maintain the same configuration as the native zinc ion, but possessing a wider pH range and a lower activity and substrate affinity than the wild-type enzyme, overview); Saccharomyces cerevisiae [Vanni 2002]
- Cu2+ (stimulation); Parageobacillus thermoglucosidasius [Extance 2013]
- Cu2+ (the protein contains 1.3 mol of Cu2+. The highest activity, 22fold increase, is found in the protein produced in the presence of 0.025 mM Cu2+); Bacillus subtilis [Ashraf 2017b]
- Fe2+ (1 mM, 136.1% of initial activity); Geobacillus thermodenitrificans [Liu 2009]
- Fe2+ (a 20fold increase in activity is found in the protein produced in the presence of 0.025 mM Fe2+); Bacillus subtilis [Ashraf 2017b]
- Fe2+ (enhances activity); Candida sp. (in: Saccharomycetales) [Yabe 1992]
- Fe2+ (stimulation); Parageobacillus thermoglucosidasius [Extance 2013]
- Fe2+ (the residues potentially involved in iron coordination are Asp727, His731, His797, and His811. Two signatures for iron-binding are identified in the ADH domain: ADH_iron_1 (residues 706-734) and ADH_iron_2 (residues 794-814)); Chlamydomonas reinhardtii [Van Lis 2017]
- Fe3+ (0.5 mM, substrate glycolaldehyde, 92.2% residual activity); Saccharomyces cerevisiae [Wang 2017]
- K+ (100 mM KCl, 1.9fold activation); Thermus thermophilus [Pennacchio 2008]
- K+ (100 mM, 193% of initial activity); Thermus thermophilus [Pennacchio 2008]
- KCl (most active at 5 M NaCl or 4 M KCl); Natronomonas pharaonis [Cao 2008]
- KCl (optimally active with ethanol and 1-propanol at pH 11.0 with 3 M KCl and with 1-butanol at pH 10.0 with 4 M KCl. Catalyzes the reductive reaction optimally at pH 6.0 with 4 M KCl); Haloferax volcanii [Timpson 2012]
- Li+ (1 mM LiCl, 1.1fold activation); Devosia riboflavina [Kizaki 2008]
- Li+ (1 mM, 1.15fold activation); Sulfolobus acidocaldarius [Pennacchio 2013a]
- Li+ (100 mM LiCl, 1.8fold activation); Thermus thermophilus [Pennacchio 2008]
- Li+ (100 mM, 178% of initial activity); Thermus thermophilus [Pennacchio 2008]
- Mg2+ (0.5 mM, substrate glycolaldehyde, 93.5% residual activity); Saccharomyces cerevisiae [Wang 2017]
- Mg2+ (40% activation at 10 mM); Oenococcus oeni [Elleuche 2013]
- Mg2+ (enhances activity); Candida sp. (in: Saccharomycetales) [Yabe 1992]
- Mg2+ (essential for activity, in the absence of Mg2+ in the kinetic assay no ADH activity is detected); Euglena gracilis [Palma-Gutierrez 2008]
- Mg2+ (stimulation); Parageobacillus thermoglucosidasius [Extance 2013]
- Mn2+ (0.5 mM, substrate glycolaldehyde, 89% residual activity); Saccharomyces cerevisiae [Wang 2017]
- Mn2+ (1 mM, 1.1 fold activation); Sulfolobus acidocaldarius [Pennacchio 2013a]
- Mn2+ (stimulation); Parageobacillus thermoglucosidasius [Extance 2013]
- Na+ (1 mM, 1.13fold activation); Sulfolobus acidocaldarius [Pennacchio 2013a]
- Na+ (1 mM, 110.5% of initial activity); Geobacillus thermodenitrificans [Liu 2009]
- Na+ (100 mM NaCl, 1.8fold activation); Thermus thermophilus [Pennacchio 2008]
- Na+ (100 mM, 179% of initial activity); Thermus thermophilus [Pennacchio 2008]
- Na+ (40% activation at 1 mM); Oenococcus oeni [Elleuche 2013]
- NaCl (most active at 5 M NaCl or 4 M KCl); Natronomonas pharaonis [Cao 2008]
- Ni2+ (0.5 mM, substrate glycolaldehyde, 54.9% residual activity); Saccharomyces cerevisiae [Wang 2017]
- Ni2+ (1 mM NiSO4, 1.2fold activation); Devosia riboflavina [Kizaki 2008]
- Ni2+ (1 mM, 106% of initial activity); Sulfolobus acidocaldarius [Pennacchio 2010a]
- Ni2+ (activates, the activity using 1,3-propanediol as substrate is highly dependent on the addition of NiCl2, while no change in activity is observed using ethanol in a sample with NiCl2); Oenococcus oeni [Elleuche 2013]
- selenium (steady-state fluorescence properties of alcohol dehydrogenase and its selenomethionyl derivative); Saccharolobus solfataricus [Giordano 2003]
- selenium (the effect of significant decrease in intrinsic fluorescence intensity of the enzyme caused by replacement of S atoms of methionine residues to Se is explained on the basis of the analysis of its 3D structure. All selenium atoms are located far from both Trp95 and Trp117 and can not cause their fluorescence quenching. Substitution of S by Se causes enhanced protein absorption in the UV-region. This effect is explained by the formation of Se complex with some groups of protein); Saccharolobus solfataricus [Giordano 2004]
- Zinc; Saccharolobus solfataricus [Ammendola 1992]
- Zinc (2 mM required for optimal activity); Saccharolobus solfataricus [Rella 1987]
- Zinc (3.6-4.2 gatom of zinc per mol); Homo sapiens [Pares 1981]
- Zinc (ADH-1 contains 3.9 mol of zinc per mol of subunit, ADH-2 contains 4.2 mol of zinc per mol of subunit); Rattus norvegicus [Julia 1987]
- Zinc (KmADH3 appears to belong to the zinc-containing Adh family); Kluyveromyces marxianus [Lertwattanasakul 2007]
- Zinc (KmADH4 appears to belong to the zinc-containing Adh family); Kluyveromyces marxianus [Lertwattanasakul 2007]
- Zinc (contains 1 zinc atom per subunit); Aspergillus nidulans [Creaser 1985]
- Zinc (contains 1.2 Zn atom per subunit); Megalodesulfovibrio gigas [Hensgens 1993]
- Zinc (contains 3.7 gatom of zinc per mol of enzyme); Homo sapiens [Bosron 1979]
- Zinc (contains 3.7-4.2 mol of zinc per mol of enzyme); Macaca mulatta [Dafeldecker 1981b]
- Zinc (contains 3.8 mol of Zn per mol of protein); Homo sapiens, Oryctolagus cuniculus [Wagner 1984, Hoshino 1985]
- Zinc (contains 3.9 gatom of zinc per mol of enzyme); Saimiri sciureus [Dafeldecker 1981a]
- Zinc (contains 4 zinc atoms per dimer); Chlamydomonas moewusii [Grondal 1983]
- Zinc (contains 4 zinc atoms per molecule); Equus caballus [Ryzewski 1977]
- Zinc (enzyme contains 7.59 zinc atoms per molecule); Homo sapiens [Yin 1990]
- Zinc (enzyme form ADH I and ADH II contain one zinc atom per subunit); Zymomonas mobilis [Wills 1981]
- Zinc (from beta1gamma1 and gamma1gamma1 isoenzyme the active-site zinc is extracted much more slowly than from beta1beta1 isoenzyme. Characterization of active-site-specific zinc-depleted and reconstituted cobalt(II) alcohol dehydrogenase); Homo sapiens [Schneider-Bernloehr 1988]
- Zinc (isoenzyme A2 contains 2.7 mol of zinc per mol of enzyme, isoenzyme b2 contains 1.9 mol of zinc per mol of enzyme, isoenzyme C2 contains 3.2 mol of zinc per mol of enzyme. A and C subunits each contain two atoms of zinc, with at least one being involved catalytically, the b subunit probably contains a single non-catalytic zinc atom); Mus musculus [Algar 1983]
- Zinc (isoenzyme AA-ADH contains 4.3 zinc atoms per dimeric molecule, isoenzyme BB-ADH contains 3.7 zinc atoms per dimeric molecule, isoenzyme AA-ADH contains 4.1 zinc atoms per dimeric molecule); Mesocricetus auratus [Keung 1996]
- Zinc (required for activity, tightly bound within the enzyme); Zea mays [Lai 1982]
- Zinc (substitution of catalytic and /or noncatalytic zinc ions by cobaltous ions); Equus caballus [Maret 1979]
- Zinc (zinc containing enzyme); Homo sapiens [Woronick 1975]
- Zinc (zinc enzyme); Saccharolobus solfataricus [Giordano 2003]
- Zn (the enzyme contains 2 gram-atoms Zn per subunit); Flavobacterium frigidimaris [Kazuoka 2007]
- Zn2+ (0.5 mM, substrate glycolaldehyde, 32.9% residual activity); Saccharomyces cerevisiae [Wang 2017]
- Zn2+ (1 catalytic and 1 structural zinc ion per subunit); Mus musculus [Martras 2004b]
- Zn2+ (1 catalytic and 1 structural zinc ion per subunit, coordination complex geometry); Pseudomonas aeruginosa [Levin 2004]
- Zn2+ (1 catalytic zinc ion and 1 structural zinc ion per enzyme subunit); Geobacillus stearothermophilus [Ceccarelli 2004]
- Zn2+ (1 mM ZnSO4, 1.14fold activation); Thermus thermophilus [Pennacchio 2008]
- Zn2+ (1 mM ZnSO4, 1.3fold activation); Devosia riboflavina [Kizaki 2008]
- Zn2+ (1 mM, 114% of initial activity); Thermus thermophilus [Pennacchio 2008]
- Zn2+ (1 tightly bound ion per subunit); Rhodococcus ruber [Kosjek 2004]
- Zn2+ (2 atoms are included in each 40 kDa subunit, while one of the zinc ions is considered to serve a structural function only, the other zinc ion functions as a Lewis acid and activates the substrate in the active site, which is located in a cleft between the catalytic and the coenzyme binding domain); Mus musculus [Staab 2008]
- Zn2+ (20% of activity is obtained when replacing Mg2+ with 5 mM ZnSO4); Euglena gracilis [Palma-Gutierrez 2008]
- Zn2+ (ADH I contains 1 Zn2+ per subunit, while ADH II does not contains any metal ions); Acetobacter pasteurianus [Chinnawirotpisan 2003]
- Zn2+ (ADH is a putative zinc-dependent alcohol dehydrogenase); Saccharolobus solfataricus [Chong 2007]
- Zn2+ (Pcal_1311 is contains two zinc atoms per subunit. Twofold increase in enzyme activity of Pcal_1311 when produced in the presence of 25 microM Zn2+ as compared to the protein produced in tap water); Pyrobaculum calidifontis [Ashraf 2017a]
- Zn2+ (activates); Saccharomyces cerevisiae [Drewke 1988]
- Zn2+ (all isozymes, amino acid residues involved in zinc in binding are Cys46, Cys174, His67, Glu68, Asp49, and Thr48, binding mode); Saccharomyces cerevisiae [Leskovac 2002]
- Zn2+ (catalytic zinc); Homo sapiens [Gibbons 2004]
- Zn2+ (catalytic zinc ion); Mus musculus, Equus caballus, Aeropyrum pernix [Stroemberg 2004, LeBrun 2004, Guy 2003a]
- Zn2+ (contains Zn2+); Saccharomyces cerevisiae [Devi 2009]
- Zn2+ (contains a zinc ion which is directly involved in the structural stabilization of enzyme molecule); Saccharolobus solfataricus [Trincone 1990]
- Zn2+ (contains eight zinc atoms per tetramer); Saccharolobus solfataricus [Raia 2001]
- Zn2+ (coordination of the active site zinc, overview. The apoenzyme has an open conformation where the cleft between the coenzyme and catalytic domains allows the coenzyme to bind, and the catalytic zinc has an inverted coordination with Cys43, His66, Cys153, and Glu67, the catalytic zinc is coordinated to Glu67. This structure is similar to those of the apoenzyme forms determined by X-ray crystallography (PDB ID 4W6Z). The complex made with NADH also has an open conformation and the inverted zinc coordination); Saccharomyces pastorianus [Guntupalli 2021]
- Zn2+ (dependent on); Parageobacillus thermoglucosidasius [Jeon 2008]
- Zn2+ (included into the crystal strcuture); Saccharomyces cerevisiae [Kim 2002]
- Zn2+ (maximum activity is reached at 0.5 mM Zn2+,Ta1316 ADH is able to tolerate high concentrations of Zn2+); Thermoplasma acidophilum [Marino-Marmolejo 2009]
- Zn2+ (native enzyme contains catalytic zinc ions); Saccharomyces cerevisiae [Vanni 2002]
- Zn2+ (required); Saccharomyces cerevisiae [Kamenskikh 2018]
- Zn2+ (required, ADH is a Zn-binding enzyme); Arabidopsis thaliana [Dumont 2018]
- Zn2+ (stimulation. Crystal structure of alcohol dehydrogenase domain contains 0.43 Zn atoms per protein monomer); Parageobacillus thermoglucosidasius [Extance 2013]
- Zn2+ (the catalytic active site zinc ion is bound to Glu69 in the apoenzyme state, but not in the ternary complex state); Saccharolobus solfataricus [Esposito 2003a]
- Zn2+ (the enzyme contains two Zn2+ ions, one structural and one catalytic. The catalytic Zn2+ is found inside of a cleft between the domains and placed at the bottom of the hydrophobic coenzyme and substrate-binding pocket, coordinated by four residues including Cys39, His61, Cys148, and Glu62); Synechocystis sp. PCC 6803 [Haghighi 2020]
- Zn2+ (the enzyme likely contains 2 Zn2+); Sulfurisphaera tokodaii [Yanai 2009]
- Zn2+ (the protein contains 1.5 mol of Zn2+. An increase in activity is found in the protein produced in the presence of 0.025 mM Zn2+); Bacillus subtilis [Ashraf 2017b]
- Zn2+ (two essential zinc ions); Rhodococcus ruber [Enugala 2020]
- Zn2+ (zinc metalloenzyme with two zinc atoms per subunit); Equus caballus [Bergman 2008]
- Zn2+ (zinc-containing enzyme); Saccharolobus solfataricus [Esposito 2002]
- Zn2+ (zinc-containing metalloenzyme); Saccharolobus solfataricus [Casadio 2002]

References:
[Woronick 1975] Woronick, C.L. Alcohol dehydrogenase from human liver (1975), Methods Enzymol., 41B, 369-374.
[Wagner 1984] Wagner, F.W.; Pares, X.; Holmquist, B.; Vallee, B.L. Physical and enzymatic properties of a class III isozyme of human liver alcohol dehydrogenase: chi-ADH (1984), Biochemistry, 23, 2193-2199.
[Schneider-Bernloehr 1988] Schneider-Bernloehr, H.; Formicka-Kozlowska, G.; Buehler, R.; Wartburg, J.P.; Zeppezauer, M. Active-site-specific zinc-depleted and reconstituted cobalt(II) human-liver alcohol dehydrogenase. Preparation, characterization and complexation with NADH and trans-4-(N,N-dimethylamino)-cinnamaldehyde (1988), Eur. J. Biochem., 173, 275-280.
[Pares 1981] Pares, X.; Vallee, B.L. New human liver alcohol dehydrogenase forms with unique kinetic characteristics (1981), Biochem. Biophys. Res. Commun., 98, 122-130.
[Bosron 1979] Bosron, W.F.; Li, T.K.; Dafeldecker, W.P.; Vallee, B.L. Human liver pig-alcohol dehydrogenase: kinetic and molecular properties (1979), Biochemistry, 18, 1101-1105.
[Dafeldecker 1981a] Dafeldecker, W.P.; Pares, X.; Vallee, B.L.; Bosron, W.F.; Li, T.K. Simian liver alcohol dehydrogenase: isolation and characterization of isoenzymes from Saimiri sciureus (1981), Biochemistry, 20, 856-861.
[Dafeldecker 1981b] Dafeldecker, W.P.; Meadow, P.E.; Pares, X.; Vallee, B.L. Simian liver alcohol dehydrogenase: isolation and characterization of isoenzymes from Macaca mulatta (1981), Biochemistry, 20, 6729-6734.
[Pietruszko 1982] Pietruszko, R. Alcohol dehydrogenase from horse liver, steroid-active SS isoenzyme (1982), Methods Enzymol., 89, 429-435.
[Maret 1979] Maret, W.; Andersson, I.; Dietrich, H.; Schneider-Bernloehr, H.; Einarsson, R.; Zeppezauer, M. Site-specific substituted cobalt(II) horse liver alcohol dehydrogenases. Preparation and characterization in solution, crystalline and immobilized state (1979), Eur. J. Biochem., 98, 501-512.
[Ryzewski 1977] Ryzewski, C.N.; Pietruszko, R. Horse liver alcohol dehydrogenase SS: purification and characterization of the homogenous isoenzyme (1977), Arch. Biochem. Biophys., 183, 73-82.
[Hoshino 1985] Hoshino, T.; Ishigura, I.; Ohta, Y. Rabbit liver alcohol dehydrogenase: purification and properties (1985), J. Biochem., 97, 1163-1172.
[Keung 1988] Keung, W.M. A genuine organ specific alcohol dehydrogenase from hamster testes: isolation, characterization and developmental changes (1988), Biochem. Biophys. Res. Commun., 156, 38-45.
[Algar 1983] Algar, E.M.; Seeley, T.L.; Holmes, R.S. Purification and molecular properties of mouse alcohol dehydrogenase isozymes (1983), Eur. J. Biochem., 137, 139-147.
[Julia 1987] Julia, P.; Farres, J.; Pares, X. Characterization of three isoenzymes of rat alcohol dehydrogenase. Tissue distribution and physical and enzymatic properties (1987), Eur. J. Biochem., 162, 179-189.
[Rella 1987] Rella, R.; Raia, C.A.; Pensa, M.; Pisani, F.M.; Gambacorta, A.; de Rosa, M.; Rossi, M. A novel archaebacterial NAD+-dependent alcohol dehydrogenase. Purification and properties (1987), Eur. J. Biochem., 167, 475-479.
[Wills 1981] Wills, C.; Kratofil, P.; Londo, D.; Martin, T. Characterization of the two alcohol dehydrogenases of Zymomonas mobilis (1981), Arch. Biochem. Biophys., 210, 775-785.
[Grondal 1983] Grondal, E.J.M.; Betz, A.; Kreuzberg, K. Partial purification and properties of alcohol dehydrogenase from unicellular green alga Chlamydomonas moewusii (1983), Phytochemistry, 22, 1695-1699.
[Ammendola 1992] Ammendola, S.; Raia, C.A.; Caruso, C.; Camardella, L.; D'Auria, S.; De Rosa, M.; Rossi, M. Thermostable NAD(+)-dependent alcohol dehydrogenase from Sulfolobus solfataricus: gene and protein sequence determination and relationship to other alcohol dehydrogenases (1992), Biochemistry, 31, 12514-12523.
[Lai 1982] Lai, Y.K.; Chandlee, J.M.; Scandalios, J.G. Purification and characterization of three non-allelic alcohol dehydrogenase isoenzymes in maize (1982), Biochim. Biophys. Acta, 706, 9-18.
[Creaser 1985] Creaser, E.H.; Porter, R.L.; Britt, K.A.; Pateman, J.A.; Doy, C.H. Purification and preliminary characterization of alcohol dehydrogenase from Aspergillus nidulans (1985), Biochem. J., 225, 449-454.
[Yabe 1992] Yabe, M.; Shitara, K.; Kawashima, J.; Shinoyama, H.; Ando, A.; Fujii, T. Purification and properties of an alcohol dehydrogenase isozyme from a methanol-using yeast, Candida sp. N-16 (1992), Biosci. Biotechnol. Biochem., 56, 338-339.
[Drewke 1988] Drewke, C.; Ciriacy, M. Overexpression, purification and properties of alcohol dehydrogenase IV from Saccharomyces cerevisiae (1988), Biochim. Biophys. Acta, 950, 54-60.
[Keung 1996] Keung, W.M. Isolation and characterization of three alcohol dehydrogenase isozymes from Syrian golden hamster (1996), Alcohol. Clin. Exp. Res., 20, 213-220.
[Yin 1990] Yin, S.J.; Wang, M.F.; Liao, C.S.; Chen, C.M.; Wu, C.W. Identification of a human stomach alcohol dehydrogenase with distinctive kinetic properties (1990), Biochem. Int., 22, 829-835.
[Hensgens 1993] Hensgens, C.M.H.; Vonck, J.; van Beeumen, J.; Bruggen, E.F.J.; Hansen, T.A. Purification and characterization of an oxygen-labile, NAD-dependent alcohol dehydrogenase from Desulfovibrio gigas (1993), J. Bacteriol., 175, 2859-2863.
[Kim 2002] Kim, K.J.; Howard, A.J. Crystallization and preliminary X-ray diffraction analysis of the trigonal crystal form of Saccharomyces cerevisiae alcohol dehydrogenase I: evidence for the existence of Zn ions in the crystal (2002), Acta Crystallogr. Sect. D, 58, 1332-1334.
[Esposito 2003a] Esposito, L.; Bruno, I.; Sica, F.; Raia, C.A.; Giordano, A.; Rossi, M.; Mazzarella, L.; Zagari, A. Crystal structure of a ternary complex of the alcohol dehydrogenase from Sulfolobus solfataricus (2003), Biochemistry, 42, 14397-14407.
[Gibbons 2004] Gibbons, B.J.; Hurley, T.D. Structure of three class I human alcohol dehydrogenases complexed with isoenzyme specific formamide inhibitors (2004), Biochemistry, 43, 12555-12562.
[Stroemberg 2004] Stroemberg, P.; Svensson, S.; Berst, K.B.; Plapp, B.V.; Höög, J.O. Enzymatic mechanism of low-activity mouse alcohol dehydrogenase 2 (2004), Biochemistry, 43, 1323-1328.
[LeBrun 2004] LeBrun, L.A.; Park, D.H.; Ramaswamy, S.; Plapp, B.V. Participation of histidine-51 in catalysis by horse liver alcohol dehydrogenase (2004), Biochemistry, 43, 3014-3026.
[Ceccarelli 2004] Ceccarelli, C.; Liang, Z.X.; Strickler, M.; Prehna, G.; Goldstein, B.M.; Klinman, J.P.; Bahnson, B.J. Crystal structure and amide H/D exchange of binary complexes of alcohol dehydrogenase from Bacillus stearothermophilus: insight into thermostability and cofactor binding (2004), Biochemistry, 43, 5266-5277.
[Chinnawirotpisan 2003] Chinnawirotpisan, P.; Matsushita, K.; Toyama, H.; Adachi, O.; Limtong, S.; Theeragool, G. Purification and characterization of two NAD-dependent alcohol dehydrogenases (ADHs) induced in the quinoprotein ADH-deficient mutant of Acetobacter pasteurianus SKU1108 (2003), Biosci. Biotechnol. Biochem., 67, 958-965.
[Kosjek 2004] Kosjek, B.; Stampfer, W.; Pogorevc, M.; Goessler, W.; Faber, K.; Kroutil, W. Purification and characterization of a chemotolerant alcohol dehydrogenase applicable to coupled redox reactions (2004), Biotechnol. Bioeng., 86, 55-62.
[Martras 2004b] Martras, S.; Alvarez, R.; Martinez, S.E.; Torres, D.; Gallego, O.; Duester, G.; Farres, J.; de Lera, A.R.; Pares, X. The specificity of alcohol dehydrogenase with cis-retinoids. Activity with 11-cis-retinol and localization in retina (2004), Eur. J. Biochem., 271, 1660-1670.
[Leskovac 2002] Leskovac, V.; Trivic, S.; Pericin, D. The three zinc-containing alcohol dehydrogenases from bakers' yeast, Saccharomyces cerevisiae (2002), FEMS Yeast Res., 2, 481-494.
[Vanni 2002] Vanni, A.; Anfossi, L.; Pessione, E.; Giovannoli, C. Catalytic and spectroscopic characterisation of a copper-substituted alcohol dehydrogenase from yeast (2002), Int. J. Biol. Macromol., 30, 41-45.
[Rosell 2003] Rosell, A.; Valencia, E.; Ochoa, W.F.; Fita, I.; Pares, X.; Farres, J. Complete reversal of coenzyme specificity by concerted mutation of three consecutive residues in alcohol dehydrogenase (2003), J. Biol. Chem., 278, 40573-40580.
[Guy 2003a] Guy, J.E.; Isupov, M.N.; Littlechild, J.A. The structure of an alcohol dehydrogenase from the hyperthermophilic archaeon Aeropyrum pernix (2003), J. Mol. Biol., 331, 1041-1051.
[Levin 2004] Levin, I.; Meiri, G.; Peretz, M.; Burstein, Y.; Frolow, F. The ternary complex of Pseudomonas aeruginosa alcohol dehydrogenase with NADH and ethylene glycol (2004), Protein Sci., 13, 1547-1556.
[Inoue 2005] Inoue, K.; Makino, Y.; Itoh, N. Purification and characterization of a novel alcohol dehydrogenase from Leifsonia sp. strain S749: a promising biocatalyst for an asymmetric hydrogen transfer bioreduction (2005), Appl. Environ. Microbiol., 71, 3633-3641.
[Machielsen 2006] Machielsen, R.; Uria, A.R.; Kengen, S.W.; van der Oost, J. Production and characterization of a thermostable alcohol dehydrogenase that belongs to the aldo-keto reductase uperfamily (2006), Appl. Environ. Microbiol., 72, 233-238.
[Kazuoka 2007] Kazuoka, T.; Oikawa, T.; Muraoka, I.; Kuroda, S.; Soda, K. A cold-active and thermostable alcohol dehydrogenase of a psychrotorelant from Antarctic seawater, Flavobacterium frigidimaris KUC-1 (2007), Extremophiles, 11, 257-267.
[Manriquez 2006] Manriquez, D.; El-Sharkawy, I.; Flores, F.B.; El-Yahyaoui, F.; Regad, F.; Bouzayen, M.; Latche, A.; Pech, J.C. Two highly divergent alcohol dehydrogenases of melon exhibit fruit ripening-specific expression and distinct biochemical characteristics (2006), Plant Mol. Biol., 61, 675-685.
[Trincone 1990] Trincone, A.; Lama, L.; Rella, R.; D'Auria, S.; Raia, C.A.; Nicolaus, B. Determination of hydride transfer stereospecificity of NADH-dependent alcohol-aldehyde/ketone oxidoreductase from Sulfolobus solfataricus (1990), Biochim. Biophys. Acta, 1041, 94-96.
[Esposito 2002] Esposito, L.; Sica, F.; Raia, C.A.; Giordano, A.; Rossi, M.; Mazzarella, L.; Zagari, A. Crystal structure of the alcohol dehydrogenase from the hyperthermophilic archaeon Sulfolobus solfataricus at 1.85 A resolution (2002), J. Mol. Biol., 318, 463-477.
[Chong 2007] Chong, P.K.; Burja, A.M.; Radianingtyas, H.; Fazeli, A.; Wright, P.C. Proteome and transcriptional analysis of ethanol-grown Sulfolobus solfataricus P2 reveals ADH2, a potential alcohol dehydrogenase (2007), J. Proteome Res., 6, 3985-3994.
[Raia 2001] Raia, C.A.; Giordano, A.; Rossi, M. Alcohol dehydrogenase from Sulfolobus solfataricus (2001), Methods Enzymol., 331, 176-195.
[Casadio 2002] Casadio, R.; Martelli, P.L.; Giordano, A.; Rossi, M.; Raia, C.A. A low-resolution 3D model of the tetrameric alcohol dehydrogenase from Sulfolobus solfataricus (2002), Protein Eng., 15, 215-223.
[Pennacchio 2008] Pennacchio, A.; Pucci, B.; Secundo, F.; La Cara, F.; Rossi, M.; Raia, C.A. Purification and characterization of a novel recombinant highly enantioselective short-chain NAD(H)-dependent alcohol dehydrogenase from Thermus thermophilus (2008), Appl. Environ. Microbiol., 74, 3949-3958.
[Lertwattanasakul 2007] Lertwattanasakul, N.; Sootsuwan, K.; Limtong, S.; Thanonkeo, P.; Yamada, M. Comparison of the gene expression patterns of alcohol dehydrogenase isozymes in the thermotolerant yeast Kluyveromyces marxianus and their physiological functions (2007), Biosci. Biotechnol. Biochem., 71, 1170-1182.
[Cao 2008] Cao, Y.; Liao, L.; Xu, X.W.; Oren, A.; Wang, C.; Zhu, X.F.; Wu, M. Characterization of alcohol dehydrogenase from the haloalkaliphilic archaeon Natronomonas pharaonis (2008), Extremophiles, 12, 471-476.
[Kizaki 2008] Kizaki, N.; Yasohara, Y.; Nagashima, N.; Hasegawa, J. Characterization of novel alcohol dehydrogenase of Devosia riboflavina involved in stereoselective reduction of 3-pyrrolidinone derivatives (2008), J. Mol. Catal. B, 51, 73-80.
[Hoellrigl 2008] Hoellrigl, V.; Hollmann, F.; Kleeb, A.C.; Buehler, K.; Schmid, A. TADH, the thermostable alcohol dehydrogenase from Thermus sp. ATN1: a versatile new biocatalyst for organic synthesis (2008), Appl. Microbiol. Biotechnol., 81, 263-273.
[Staab 2008] Staab, C.A.; Hellgren, M.; Hoeoeg, J.O. Medium- and short-chain dehydrogenase/reductase gene and protein families: Dual functions of alcohol dehydrogenase 3: implications with focus on formaldehyde dehydrogenase and S-nitrosoglutathione reductase activities (2008), Cell. Mol. Life Sci., 65, 3950-3960.
[Bergman 2008] Bergman, T.; Zhang, K.; Palmberg, C.; Joernvall, H.; Auld, D.S. Zinc binding to peptide analogs of the structural zinc site in alcohol dehydrogenase: implications for an entatic state (2008), Cell. Mol. Life Sci., 65, 4019-4027.
[Devi 2009] Devi, P.G.; Chakraborty, P.K.; Dasgupta, D. Inhibition of a Zn(II)-containing enzyme, alcohol dehydrogenase, by anticancer antibiotics, mithramycin and chromomycin A3 (2009), J. Biol. Inorg. Chem., 14, 347-359.
[Jeon 2008] Jeon, Y.J.; Fong, J.C.; Riyanti, E.I.; Neilan, B.A.; Rogers, P.L.; Svenson, C.J. Heterologous expression of the alcohol dehydrogenase (adhI) gene from Geobacillus thermoglucosidasius strain M10EXG (2008), J. Biotechnol., 135, 127-133.
[Palma-Gutierrez 2008] Palma-Gutierrez, H.; Rodriguez-Zavala, J.; Jasso-Chavez, R.; Moreno-Sanchez, R.; Saavedra, E. Gene cloning and biochemical characterization of an alcohol dehydrogenase from Euglena gracilis (2008), J. Eukaryot. Microbiol., 55, 554-561.
[Marino-Marmolejo 2009] Marino-Marmolejo, E.N.; De Leon-Rodriguez, A.; de la Rosa, A.P.; Santos, L. Heterologous expression and characterization of an alcohol dehydrogenase from the archeon Thermoplasma acidophilum (2009), Mol. Biotechnol., 42, 61-67.
[Yanai 2009] Yanai, H.; Doi, K.; Ohshima, T. Sulfolobus tokodaii ST0053 produces a novel thermostable, NAD-dependent medium-chain alcohol dehydrogenase (2009), Appl. Environ. Microbiol., 75, 1758-1763.
[Pennacchio 2013a] Pennacchio, A.; Sannino, V.; Sorrentino, G.; Rossi, M.; Raia, C.A.; Esposito, L. Biochemical and structural characterization of recombinant short-chain NAD(H)-dependent dehydrogenase/reductase from Sulfolobus acidocaldarius highly enantioselective on diaryl diketone benzil (2013), Appl. Microbiol. Biotechnol., 97, 3949-3964.
[Pennacchio 2010a] Pennacchio, A.; Giordano, A.; Pucci, B.; Rossi, M.; Raia, C.A. Biochemical characterization of a recombinant short-chain NAD(H)-dependent dehydrogenase/reductase from Sulfolobus acidocaldarius (2010), Extremophiles, 14, 193-204.
[Giordano 2003] Giordano, A.; Raia, C.A. Steady-state fluorescence properties of S. solfataricus alcohol dehydrogenase and its selenomethionyl derivative (2003), J. Fluoresc., 13, 17-24.
[Giordano 2004] Giordano, A.; Russo, C.; Raia, C.A.; Kuznetsova, I.M.; Stepanenko, O.V.; Turoverov, K.K. Highly UV-absorbing complex in selenomethionine-substituted alcohol dehydrogenase from Sulfolobus solfataricus (2004), J. Proteome Res., 3, 613-620.
[Elleuche 2013] Elleuche, S.; Fodor, K.; Klippel, B.; von der Heyde, A.; Wilmanns, M.; Antranikian, G. Structural and biochemical characterisation of a NAD+-dependent alcohol dehydrogenase from Oenococcus oeni as a new model molecule for industrial biotechnology applications (2013), Appl. Microbiol. Biotechnol., 97, 8963-8975.
[Timpson 2012] Timpson, L.M.; Liliensiek, A.K.; Alsafadi, D.; Cassidy, J.; Sharkeym M.A.; Liddell, S.; Allers, T.; Paradisi, F. A comparison of two novel alcohol dehydrogenase enzymes (ADH1 and ADH2) from the extreme halophile Haloferax volcanii (2012), Appl. Microbiol. Biotechnol., 97, 195-203.
[Extance 2013] Extance, J.; Crennell, S.J.; Eley, K.; Cripps, R.; Hough, D.W.; Danson, M.J. Structure of a bifunctional alcohol dehydrogenase involved in bioethanol generation in Geobacillus thermoglucosidasius (2013), Acta Crystallogr. Sect. D, 69, 2104-2115.
[Ying 2014] Ying, X.; Wang, Y.; Xiong, B.; Wu, T.; Xie, L.; Yu, M.; Wang, Z. Characterization of an allylic/benzyl alcohol dehydrogenase from Yokenella sp. strain WZY002, an organism potentially useful for the synthesis of alpha,beta-unsaturated alcohols from allylic aldehydes and ketones (2014), Appl. Environ. Microbiol., 80, 2399-2409.
[De Bolle 1997] De Bolle, X.; Vinals, C.; Fastrez, J.; Feytmans, E. Bivalent cations stabilize yeast alcohol dehydrogenase I (1997), Biochem. J., 323, 409-413.
[Lo 2015] Lo, J.; Zheng, T.; Hon, S.; Olson, D.G.; Lynd, L.R. The bifunctional alcohol and aldehyde dehydrogenase gene, adhE, is necessary for ethanol production in Clostridium thermocellum and Thermoanaerobacterium saccharolyticum (2015), J. Bacteriol., 197, 1386-1393.
[Brown 2011] Brown, S.; Guss, A.; Karpinets, T.; Parks, J.; Smolin, N.; Yang, S.; Land, M.; Klingeman, D.; Bhandiwad, A.; Rodriguez Jr., M.; Raman, B.; Shao, X.; Mielenz, J.; Smith, J.; Keller, M.; Lynd, L. Mutant alcohol dehydrogenase leads to improved ethanol tolerance in Clostridium thermocellum (2011), Proc. Natl. Acad. Sci. USA, 108, 13752-13757.
[Tsuji 2016a] Tsuji, K.; Yoon, K.S.; Ogo, S. Biochemical characterization of a bifunctional acetaldehyde-alcohol dehydrogenase purified from a facultative anaerobic bacterium Citrobacter sp. S-77 (2016), J. Biosci. Bioeng., 121, 253-258.
[Wang 2017] Wang, H.; Xiao, D.; Zhou, C.; Wang, L.; Wu, L.; Lu, Y.; Xiang, Q.; Zhao, K.; Li, X.; Ma, M. YLL056C from Saccharomyces cerevisiae encodes a novel protein with aldehyde reductase activity (2017), Appl. Microbiol. Biotechnol., 101, 4507-4520.
[Ashraf 2017a] Ashraf, R.; Rashid, N.; Kanai, T.; Imanaka, T.; Akhtar, M. Pcal_1311, an alcohol dehydrogenase homologue from Pyrobaculum calidifontis, displays NADH-dependent high aldehyde reductase activity (2017), Extremophiles, 21, 1101-1110.
[Tsuji 2016b] Tsuji, K.; Yoon, K.S.; Ogo, S. Biochemical characterization of a bifunctional acetaldehyde-alcohol dehydrogenase purified from a facultative anaerobic bacterium Citrobacter sp. S-77 (2016), J. Biosci. Bioeng., 121, 253-258 .
[Abdallah 2018] Abdallah, W.; Solanki, K.; Banta, S. Insertion of a calcium-responsive beta-roll domain into a thermostable alcohol dehydrogenase enables tunable control over cofactor selectivity (2018), ACS Catal., 8, 1602-1613 .
[Campbell 2010] Campbell, E.; Wheeldon, I.; Banta, S. Broadening the cofactor specificity of a thermostable alcohol dehydrogenase using rational protein design introduces novel kinetic transient behavior (2010), Biotechnol. Bioeng., 107, 763-774 .
[Enugala 2020] Enugala, T.; Morato, M.; Kamerlin, S.; Widersten, M. The role of substrate-coenzyme crosstalk in determining turnover rates in Rhodococcus ruber alcohol dehydrogenase (2020), ACS Catal., 10, 9115-9128 .
[Haghighi 2020] Haghighi, O.; Moradi, M. In silico study of the structure and ligand interactions of alcohol dehydrogenase from cyanobacterium Synechocystis sp. PCC 6803 as a key enzyme for biofuel production (2020), Appl. Biochem. Biotechnol., 192, 1346-1367 .
[Kamenskikh 2018] Kamenskikh, K.; Vekshin, N. Reactions of NADH oxidation by tetrazolium and ubiquinone catalyzed by yeast alcohol dehydrogenase (2018), Appl. Biochem. Microbiol., 54, 316-319 .
[Guntupalli 2021] Guntupalli, S.R.; Li, Z.; Chang, L.; Plapp, B.V.; Subramanian, R. Cryo-electron microscopy structures of yeast alcohol dehydrogenase (2021), Biochemistry, 60, 663-677 .
[Dumont 2018] Dumont, S.; Bykova, N.V.; Khaou, A.; Besserour, Y.; Dorval, M.; Rivoal, J. Arabidopsis thaliana alcohol dehydrogenase is differently affected by several redox modifications (2018), PLoS ONE, 13, e0204530 .
[Ashraf 2017b] Ashraf, R.; Rashid, N.; Basheer, S.; Aziz, I.; Akhtar, M. Glutathione-dependent formaldehyde dehydrogenase homolog from Bacillus subtilis strain R5 is a propanol-preferring alcohol dehydrogenase (2017), Biochemistry, 82, 13-23 .
[Van Lis 2017] Van Lis, R.; Popek, M.; Coute, Y.; Kosta, A.; Drapier, D.; Nitschke, W.; Atteia, A. Concerted up-regulation of aldehyde/alcohol dehydrogenase (ADHE) and starch in Chlamydomonas reinhardtii increases survival under dark anoxia (2017), J. Biol. Chem., 292, 2395-2410 .
[Ouyang 2021] Ouyang, Y.; Li, Q.; Kuang, X.; Wang, H.; Wu, J.; Ayepa, E.; Chen, H.; Abrha, G.; Zhang, Z.; Li, X.; Ma, M. YMR152W from Saccharomyces cerevisiae encoding a novel aldehyde reductase for detoxification of aldehydes derived from lignocellulosic biomass (2021), J. Biosci. Bioeng., 131, 39-46 .
[Liu 2009] Liu, X.; Dong, Y.; Zhang, J.; Zhang, A.; Wang, L.; Feng, L. Two novel metal-independent long-chain alkyl alcohol dehydrogenases from Geobacillus thermodenitrificans NG80-2 (2009), Microbiology, 155, 2078-2085 .